EC 1.14.19.70: mycocyclosin synthase (BRENDA)
BRENDA pathways: tyrosine metabolism
MetaCyc pathways: mycocyclosin biosynthesis

Protein:
- cyp121 (P9WPP7); Mycobacterium tuberculosis, Mycobacterium tuberculosis H37Rv [Duffell 2013, Hudson 2012, McLean 2006, Sundaramurthi 2011, Leys 2003, Seward 2006, Fonvielle 2013, McLean 2002, Belin 2009, Kavanagh 2016, Brengel 2017, Fielding 2017, Dornevil 2017, Dumas 2014, Prasasty 2020, Frederickson 2022, Adeniji 2018]

Natural substrates and products:
- cyclo(L-tyrosyl-L-tyrosyl) + 2 reduced ferredoxin [iron-sulfur] cluster + 2 H+ + O2 -> mycocyclosin + 2 oxidized ferredoxin [iron-sulfur] cluster + 2 H2O; Mycobacterium tuberculosis, Mycobacterium tuberculosis H37Rv [Prasasty 2020, Frederickson 2022, Adeniji 2018]
- cyclo(L-tyrosyl-L-tyrosyl) + 2 reduced ferredoxin [iron-sulfur] cluster + 2 H+ + O2 -> mycocyclosin + 2 oxidized ferredoxin [iron-sulfur] cluster + H2O; Mycobacterium tuberculosis, Mycobacterium tuberculosis H37Rv [Duffell 2013, Hudson 2012]
- cyclo(L-tyrosyl-L-tyrosyl) + [reduced NADPH-hemoprotein reductase] + O2 -> mycocyclosin + [oxidized NADPH-hemoprotein reductase] + 2 H2O (the enzyme is involved in the biosynthesis of mycocyclosin. It is crucial for the viability of this pathogen); Mycobacterium tuberculosis [Dornevil 2017]

Substrates and products:
- no activity with cyclo(L-tyrosyl-L-alanyl); Mycobacterium tuberculosis, Mycobacterium tuberculosis H37Rv [Fonvielle 2013]
- (3S,6S)-3,6-bis(4-hydroxybenzyl)piperazin-2-one + 2 reduced ferredoxin [iron-sulfur] cluster + 2 H+ + O2 -> ? (98% of the compound remains after 1 h incubation with CYP121); Mycobacterium tuberculosis, Mycobacterium tuberculosis H37Rv [Fonvielle 2013]
- cyclo(L-tyrosyl-L-phenylalanyl) + 2 reduced ferredoxin [iron-sulfur] cluster + 2 H+ + O2 -> ? (the rate of transformation of cyclo(L-tyrosyl-L-phenylalanyl) is very slow, with about 98% of compound remaining after 1 h of incubation with CYP121); Mycobacterium tuberculosis, Mycobacterium tuberculosis H37Rv [Fonvielle 2013]
- cyclo(L-tyrosyl-L-tryptophanyl) + 2 reduced ferredoxin [iron-sulfur] cluster + 2 H+ + O2 -> ? (about 50% of the initial compound remains after a 1 h incubation with CYP121); Mycobacterium tuberculosis, Mycobacterium tuberculosis H37Rv [Fonvielle 2013]
- cyclo(L-tyrosyl-L-tyrosyl) + 2 reduced ferredoxin [iron-sulfur] cluster + 2 H+ + O2 -> mycocyclosin + 2 oxidized ferredoxin [iron-sulfur] cluster + H2O; Mycobacterium tuberculosis, Mycobacterium tuberculosis H37Rv [Belin 2009]
- cyclo(L-tyrosyl-L-tyrosyl) + 2 reduced ferredoxin [iron-sulfur] cluster + 2 H+ + O2 -> mycocyclosin + 2 oxidized ferredoxin [iron-sulfur] cluster + H2O (100% transformation); Mycobacterium tuberculosis, Mycobacterium tuberculosis H37Rv [Fonvielle 2013]
- cyclo(L-tyrosyl-L-tyrosyl) + [reduced NADPH-hemoprotein reductase] + O2 -> mycocyclosin + [oxidized NADPH-hemoprotein reductase] + 2 H2O (study of substrate binding kinetics); Mycobacterium tuberculosis [Dornevil 2017]
- cyclo(L-tyrosyl-L-tyrosyl) + [reduced NADPH-hemoprotein reductase] + O2 classical and quantum based computer simulation methods are used to study in detail the reaction mechanism. Substrate binding promotes formation of the initial oxy complex. Compound I is responsible for first Tyr radical formation, and that the second Tyr radical is formed subsequently, through a proton-coupled electron transfer reaction, promoted by the presence of key residue Arg386. The final C-C coupling reaction possibly occurs in bulk solution, thus yielding the product in one oxygen reduction cycle; products: mycocyclosin + [oxidized NADPH-hemoprotein reductase] + 2 H2O; Mycobacterium tuberculosis [Dumas 2014]
- cyclo-(L-tyrosyl-DOPA) + 2 reduced ferredoxin [iron-sulfur] cluster + 2 H+ + O2 -> ? (transformation of cyclo-(L-tyrosyl-DOPA) by CYP121 is very slow, 91% of the compound remains after 1 h of incubation with CYP121); Mycobacterium tuberculosis [Fonvielle 2013]

Cofactors:
- cytochrome P450 (CYP121 is a highly specific cytochrome P450); Mycobacterium tuberculosis [Fonvielle 2013]
- cytochrome P450 (a cytochrome P450 enzyme. Structural, spectroscopic, and kinetic experiments are applied to investigate the equilibria among various heme states as a function of pH and temperature); Mycobacterium tuberculosis [Fielding 2017]
- cytochrome P450 (a plausible free radicalbased mechanisms for the CC bond coupling reaction is proposed); Mycobacterium tuberculosis [Dornevil 2017]
- heme; Mycobacterium tuberculosis [Hudson 2012, McLean 2006, Leys 2003, Seward 2006, McLean 2002, Belin 2009]

Activators (+):
- 3-[2-(pyrimidin-4-yl)ethyl]-1H-indole (120% activity at 0.1 mM); Mycobacterium tuberculosis [Frederickson 2022]
- 4-(2-(2-(1H-indol-3-yl)ethyl)-6,7-dihydro-5H-pyrrolo[3,4-d]pyrimidin-4-yl)morpholine hydrochloride (151% activity at 0.1 mM); Mycobacterium tuberculosis [Frederickson 2022]
- 4-(4-(2-(1-methyl-1H-indol-3-yl)ethyl)pyrimidin-2-yl)morpholine (202% activity at 0.1 mM); Mycobacterium tuberculosis [Frederickson 2022]
- 4-(4-(2-(5-fluoro-1H-indol-3-yl)ethyl)pyrimidin-2-yl)morpholine (120% activity at 0.1 mM); Mycobacterium tuberculosis [Frederickson 2022]
- 5-chloro-3-[2-(pyridin-4-yl)ethyl]-1H-indole (104% activity at 0.1 mM); Mycobacterium tuberculosis [Frederickson 2022]

Inhibitors (-):
- biophysical screening procedure employing a focused library of privileged scaffolds, which ultimately lead to the discovery of novel CYP121 inhibitors; Mycobacterium tuberculosis [Brengel 2017]
- not inhibited by cyclo(L-Tyr-L-Leu) and cyclo(L-Tyr-L-Met); Mycobacterium tuberculosis [Fonvielle 2013]
- (1S,3R,4S,5S)-2-(3-amino-4,5-dihydro-3H-pyrazol-4-yl)-5-[[(2E)-3-(3,4-dihydroxyphenyl)prop-2-enoyl]oxy]-1-hydroxy-3,4-dimethylcyclohexane-1-carboxylic acid; Mycobacterium tuberculosis [Prasasty 2020]
- (2E)-3-(5,6-dihydroxy-4'-methylbiphenyl-2-yl)prop-2-enoic acid; Mycobacterium tuberculosis [Prasasty 2020]
- (2R,3R)-8-(3-hydroxycyclohexyl)-2-(3,4,5-trihydroxyphenyl)-3,4-dihydro-2H-1-benzopyran-3,5,7-triol; Mycobacterium tuberculosis [Prasasty 2020]
- (3S,6S)-3,6-bis(4-hydroxybenzyl)piperazin-2-one; Mycobacterium tuberculosis [Fonvielle 2013]
- 2-(2-amino,4-hydroxy3-methylphenyl)-5,7-dihydroxy-4-oxo-4H-chromen-3-yl 6-O-(6-deoxy-alpha-L-mannopyranosyl)-beta-D-glucopyranoside (a derivative of rutin); Mycobacterium tuberculosis [Prasasty 2020]
- 2-(3,4-dihydroxyphenyl)-3,5,7-trihydroxy-8-phenyl-4H-chromen-4-one; Mycobacterium tuberculosis [Prasasty 2020]
- 2-methylquinolin-6-amine; Mycobacterium tuberculosis [Hudson 2012]
- 3,5,7-trihydroxy-2-(4-hydroxyphenyl)-6-phenyl-4H-chromen-4-one (best inhibitor); Mycobacterium tuberculosis [Prasasty 2020]
- 3,5,7-trihydroxy-6-phenyl-2-(3,4,5-trihydroxyphenyl)-4H-chromen-4-one; Mycobacterium tuberculosis [Prasasty 2020]
- 3-(1H-1,2,4-triazol-1-ylmethyl)aniline; Mycobacterium tuberculosis [Hudson 2012]
- 3-(2-(2-(1H-indol-3-yl)ethyl)-6,7-dihydro-5H-pyrrolo[3,4-d]pyrimidin-4-yl)-8-oxa-3-azabicyclo[3.2.1]octane hydrochloride (85% residual activity at 0.1 mM); Mycobacterium tuberculosis [Frederickson 2022]
- 3-(2-(2-morpholinopyrimidin-4-yl)ethyl)-1H-indol-5-ol (7% residual activity at 0.1 mM); Mycobacterium tuberculosis [Frederickson 2022]
- 3-(2-(pyridin-4-yl)ethyl)-5-(trifluoromethoxy)-1H-indole (42% residual activity at 0.1 mM); Mycobacterium tuberculosis [Frederickson 2022]
- 3-[2-(pyridin-4-yl)ethyl]-1H-indole (11% residual activity at 0.1 mM); Mycobacterium tuberculosis [Frederickson 2022]
- 3-[2-[2-(1,4-oxazepan-4-yl)pyrimidin-4-yl]ethyl]-1H-indole (32% residual activity at 0.1 mM); Mycobacterium tuberculosis [Frederickson 2022]
- 4,4'-(1H-1,2,3-triazole-1,4-diyl)diphenol; Mycobacterium tuberculosis [Hudson 2012]
- 4,4'-(1H-1,2,3-triazole-1,5-diyl)diphenol; Mycobacterium tuberculosis [Hudson 2012]
- 4-(1,3-thiazol-5-yl)quinolin-6-amine; Mycobacterium tuberculosis [Hudson 2012]
- 4-(1H-1,2,3-triazol-1-yl)quinolin-6-amine; Mycobacterium tuberculosis [Hudson 2012]
- 4-(1H-1,2,4-triazol-1-yl)phenol; Mycobacterium tuberculosis [Hudson 2012]
- 4-(1H-1,2,4-triazol-1-yl)quinolin-6-amine; Mycobacterium tuberculosis [Hudson 2012]
- 4-(1H-1,2,4-triazol-1-yl)quinoline; Mycobacterium tuberculosis [Hudson 2012]
- 4-(1H-imidazol-1-yl)quinolin-6-amine; Mycobacterium tuberculosis [Hudson 2012]
- 4-(1H-pyrazol-1-yl)quinolin-6-amine; Mycobacterium tuberculosis [Hudson 2012]
- 4-(2-(2-(1H-indol-3-yl)ethyl)-5,6,7,8-tetrahydropyrido[3,4-d]pyrimidin-4-yl)morpholine hydrochloride (19% residual activity at 0.1 mM); Mycobacterium tuberculosis [Frederickson 2022]
- 4-(4-(2-(1H-indol-3-yl)ethyl)pyrimidin-2-yl)-3,4-dihydro-2H-benzo[b][1,4]oxazine (4% residual activity at 0.1 mM); Mycobacterium tuberculosis [Frederickson 2022]
- 4-(4-(2-(1H-indol-3-yl)ethyl)pyrimidin-2-yl)-6-bromo-3,4-dihydro-2H-benzo[b][1,4]oxazine (12% residual activity at 0.1 mM); Mycobacterium tuberculosis [Frederickson 2022]
- 4-(4-(2-(1H-indol-3-yl)ethyl)pyrimidin-2-yl)morpholine (14% residual activity at 0.1 mM); Mycobacterium tuberculosis [Frederickson 2022]
- 4-(4-(2-(5-(trifluoromethoxy)-1H-indol-3-yl)ethyl)pyrimidin-2-yl)morpholine (9% residual activity at 0.1 mM); Mycobacterium tuberculosis [Frederickson 2022]
- 4-(4-(2-(5-bromo-1H-indol-3-yl)ethyl)pyrimidin-2-yl)morpholine (47% residual activity at 0.1 mM); Mycobacterium tuberculosis [Frederickson 2022]
- 4-(4-phenoxy-1H-pyrazol-3-yl)benzene-1,3-diol; Mycobacterium tuberculosis [Hudson 2012]
- 4-(pyridin-3-yl)quinolin-6-amine; Mycobacterium tuberculosis [Hudson 2012]
- 4-[4-(4-fluorophenyl)-1H-pyrazol-3-yl]benzene-1,3-diol; Mycobacterium tuberculosis [Hudson 2012]
- 4-[4-(4-methoxyphenyl)-1H-pyrazol-3-yl]benzene-1,3-diol; Mycobacterium tuberculosis [Hudson 2012]
- 4-oxo-4,5,6,7-tetrahydro-1-benzofuran-3-carboxylic acid; Mycobacterium tuberculosis [Hudson 2012]
- 5'methylpeltaoside; Mycobacterium tuberculosis [Prasasty 2020]
- 5-bromo-3-(2-(2-(3-methoxyazetidin-1-yl)pyrimidin-4-yl)ethyl)-1H-indole (50% residual activity at 0.1 mM); Mycobacterium tuberculosis [Frederickson 2022]
- 5-bromo-3-[2-(pyridin-4-yl)ethyl]-1H-indole (67% residual activity at 0.1 mM); Mycobacterium tuberculosis [Frederickson 2022]
- 5-fluoro-3-[2-(pyridin-4-yl)ethyl]-1H-indole (62% residual activity at 0.1 mM); Mycobacterium tuberculosis [Frederickson 2022]
- 5-iodo-3-(2-(pyridin-4-yl)ethyl)-1H-indole (80% residual activity at 0.1 mM); Mycobacterium tuberculosis [Frederickson 2022]
- 5-methoxy-3-[2-(pyridin-4-yl)ethyl]-1H-indole (5% residual activity at 0.1 mM); Mycobacterium tuberculosis [Frederickson 2022]
- 6-nitro-4-(1H-1,2,4-triazol-1-yl)quinoline; Mycobacterium tuberculosis [Hudson 2012]
- caffeic acid; Mycobacterium tuberculosis [Prasasty 2020]
- chlorogenic acid; Mycobacterium tuberculosis [Prasasty 2020]
- CID 12854724; Mycobacterium tuberculosis [Sundaramurthi 2011]
- CID 13388752; Mycobacterium tuberculosis [Sundaramurthi 2011]
- CID 20406023; Mycobacterium tuberculosis [Sundaramurthi 2011]
- CID 20519316; Mycobacterium tuberculosis [Sundaramurthi 2011]
- CID 21443149; Mycobacterium tuberculosis [Sundaramurthi 2011]
- CID 21499732; Mycobacterium tuberculosis [Sundaramurthi 2011]
- clotrimazole; Mycobacterium tuberculosis [McLean 2002]
- clotrimazole (2% residual activity at 0.1 mM); Mycobacterium tuberculosis [Frederickson 2022]
- cyclo(L-tyrosyl-L-alanyl); Mycobacterium tuberculosis [Fonvielle 2013]
- cyclo(L-tyrosyl-L-phenylalanyl); Mycobacterium tuberculosis [Fonvielle 2013]
- cyclo(L-tyrosyl-L-tryptophanyl); Mycobacterium tuberculosis [Fonvielle 2013]
- cyclo-(L-tyrosyl-DOPA); Mycobacterium tuberculosis [Fonvielle 2013]
- econazole; Mycobacterium tuberculosis [McLean 2002, Frederickson 2022]
- epigallocatechin; Mycobacterium tuberculosis [Prasasty 2020]
- fluconazole; Mycobacterium tuberculosis [Seward 2006]
- kaempferol (best inhibitor); Mycobacterium tuberculosis [Prasasty 2020]
- miconazole; Mycobacterium tuberculosis [McLean 2002, Frederickson 2022]
- myricetin; Mycobacterium tuberculosis [Prasasty 2020]
- peltatoside; Mycobacterium tuberculosis [Prasasty 2020]
- quercetin; Mycobacterium tuberculosis [Prasasty 2020]
- rutin; Mycobacterium tuberculosis [Prasasty 2020]
- the cyclo-dipeptide substrates of the essential Mycobacterium tuberculosis enzyme CYP121 are deconstructed into their component fragments and screened against the enzyme Mycobacterium tuberculosis; Mycobacterium tuberculosis [Kavanagh 2016]

IC50:
- 0.1 mM for 5-bromo-3-(2-(2-(3-methoxyazetidin-1-yl)pyrimidin-4-yl)ethyl)-1H-indole (at pH 7.6 and 28°C); Mycobacterium tuberculosis [Frederickson 2022]

Function:
- metabolism (the enzyme is involved in the biosynthesis of mycocyclosin. It is crucial for the viability of this pathogen); Mycobacterium tuberculosis [Dornevil 2017]
- physiological function (the enzyme is essential for bacterial viability); Mycobacterium tuberculosis [Duffell 2013]

Subunits:
- x * 43126, calculated from amino acid sequence; Mycobacterium tuberculosis [McLean 2002]
- x * 43128, electrospray ionization mass spectrometry; Mycobacterium tuberculosis [McLean 2002]
- homodimer (2 * 44962, calculated from amino acid sequence, CYP121 is a predominantly dimeric protein, with a minor monomeric form present); Mycobacterium tuberculosis [Duffell 2013]
- homohexamer (x-ray crystallography); Mycobacterium tuberculosis [Seward 2006]

Molecular weight:
- 43126 Da (x * 43126, calculated from amino acid sequence); Mycobacterium tuberculosis [McLean 2002]
- 43128 Da (x * 43128, electrospray ionization mass spectrometry); Mycobacterium tuberculosis [McLean 2002]
- 44962 Da (2 * 44962, calculated from amino acid sequence, CYP121 is a predominantly dimeric protein, with a minor monomeric form present); Mycobacterium tuberculosis [Duffell 2013]
- 89940 Da (nanoelectrospray ionization mass spectrometry); Mycobacterium tuberculosis [Duffell 2013]

Crystal structure:
- fluconazole-bound CYP121, sitting drop vapor diffusion method, using 20% (w/v) polyethylene glycol 3350 and 0.2 M NaSCN; Mycobacterium tuberculosis [Seward 2006]
- hanging drop method; Mycobacterium tuberculosis [Fielding 2017]
- in complex with cyclo(L-tyrosyl-L-tyrosyl), sitting drop vapor diffusion method; Mycobacterium tuberculosis [Belin 2009]
- ligand-bound enzyme, sitting drop vapor diffusion method, using in 100 mM Na-MES bufferat pH 5.0-5.5 and 1.6-2.2 M (NH4)2SO4, at 6°C; Mycobacterium tuberculosis [Fonvielle 2013]
- native enzyme or in complex with iodopyrazole, PtCN, K2PtCl4, or Hg(NO3)2, vapor diffusion method, using 30% (w/v) polyethylene glycol 8000, 0.2 M ammonium sulfate, pH 6.5; Mycobacterium tuberculosis [Leys 2003]
- sitting drop vapor diffusion method, using 3.5 M (NH4)2SO4 as the precipitant; Mycobacterium tuberculosis [Frederickson 2022]

Cloning:
- expressed in Escherichia coli; Mycobacterium tuberculosis [McLean 2006, Fonvielle 2013]
- expressed in Escherichia coli HMS174 (DE3) cells; Mycobacterium tuberculosis [Leys 2003, McLean 2002]

Purification:
- ammonium sulfate precipitation, phenyl Sepharose column chromatography, Q-Sepharose column chromatography, and hydroxyapatite column chromatography; Mycobacterium tuberculosis [McLean 2002]
- ammonium sulfate precipitation, phenyl Sepharose column chromatography, Q-Sepharose column chromatography, and hydroxyapatite resin column chromatography; Mycobacterium tuberculosis [Leys 2003]
- HisTrap column chromatography and Superdex 75 gel filtration; Mycobacterium tuberculosis [Frederickson 2022]

Application:
- medicine (CYP121 is a potential target for the treatment of Mycobacterium tuberculosis infections); Mycobacterium tuberculosis [Brengel 2017]
- medicine the CYP121 gene is essential for survival of Mycobacterium tuberculosis in vitro and the enzyme is believed to be the molecular target responsible for the anti-tubercular efficacy of azole antifungal compounds pharmacology Mycobacterium tuberculosis; Mycobacterium tuberculosis [Kavanagh 2016]
- pharmacology (CYP121 is a potential target for the treatment of Mycobacterium tuberculosis infections); Mycobacterium tuberculosis [Brengel 2017]

Names used:
- CYP121; Mycobacterium tuberculosis [Duffell 2013, Hudson 2012, McLean 2006, Sundaramurthi 2011, Leys 2003, Seward 2006, Fonvielle 2013, McLean 2002, Belin 2009, Kavanagh 2016, Brengel 2017, Fielding 2017, Dornevil 2017, Dumas 2014, Prasasty 2020, Adeniji 2018]
- CYP121A1; Mycobacterium tuberculosis [Frederickson 2022]
- rv2276; Mycobacterium tuberculosis [McLean 2006, Leys 2003, McLean 2002, Belin 2009]

References:
[Duffell 2013] Duffell, K.M.; Hudson, S.A.; McLean, K.J.; Munro, A.W.; Abell, C.; Matak-Vinkovic, D. Nanoelectrospray ionization mass spectrometric study of Mycobacterium tuberculosis CYP121-ligand interactions (2013), Anal. Chem., 85, 5707-5714.
[Hudson 2012] Hudson, S.; McLean, K.; Surade, S.; Yang, Y.; Leys, D.; Ciulli, A.; Munro, A.; Abell, C. Application of fragment screening and merging to the discovery of inhibitors of the Mycobacterium tuberculosis cytochrome P450 CYP121 (2012), Angew. Chem. Int. Ed. Engl., 51, 9311-9316.
[McLean 2006] McLean, K.J.; Dunford, A.J.; Sabri, M.; Neeli, R.; Girvan, H.M.; Balding, P.R.; Leys, D.; Seward, H.E.; Marshall, K.R.; Munro, A.W. CYP121, CYP51 and associated redox systems in Mycobacterium tuberculosis: towards deconvoluting enzymology of P450 systems in a human pathogen (2006), Biochem. Soc. Trans., 34, 1178-1182.
[Sundaramurthi 2011] Sundaramurthi, J.C.; Kumar, S.; Silambuchelvi, K.; Hanna, L.E. Molecular docking of azole drugs and their analogs on CYP121 of Mycobacterium tuberculosis (2011), Bioinformation, 7, 130-133.
[Leys 2003] Leys, D.; Mowat, C.G.; McLean, K.J.; Richmond, A.; Chapman, S.K.; Walkinshaw, M.D.; Munro, A.W. Atomic structure of Mycobacterium tuberculosis CYP121 to 1.06 A reveals novel features of cytochrome P450 (2003), J. Biol. Chem., 278, 5141-5147.
[Seward 2006] Seward, H.E.; Roujeinikova, A.; McLean, K.J.; Munro, A.W.; Leys, D. Crystal structure of the Mycobacterium tuberculosis P450 CYP121-fluconazole complex reveals new azole drug-P450 binding mode (2006), J. Biol. Chem., 281, 39437-39443.
[Fonvielle 2013] Fonvielle, M.; Le Du, M.H.; Lequin, O.; Lecoq, A.; Jacquet, M.; Thai, R.; Dubois, S.; Grach, G.; Gondry, M.; Belin, P. Substrate and reaction specificity of Mycobacterium tuberculosis cytochrome P450 CYP121: insights from biochemical studies and crystal structures (2013), J. Biol. Chem., 288, 17347-17359.
[McLean 2002] McLean, K.J.; Cheesman, M.R.; Rivers, S.L.; Richmond, A.; Leys, D.; Chapman, S.K.; Reid, G.A.; Price, N.C.; Kelly, S.M.; Clarkson, J.; Smith, W.E.; Munro, A.W. Expression, purification and spectroscopic characterization of the cytochrome P450 CYP121 from Mycobacterium tuberculosis (2002), J. Inorg. Biochem., 91, 527-541.
[Belin 2009] Belin, P.; Le Du, M.H.; Fielding, A.; Lequin, O.; Jacquet, M.; Charbonnier, J.B.; Lecoq, A.; Thai, R.; Courcon, M.; Masson, C.; Dugave, C.; Genet, R.; Pernodet, J.L.; Gondry, M. Identification and structural basis of the reaction catalyzed by CYP121, an essential cytochrome P450 in Mycobacterium tuberculosis (2009), Proc. Natl. Acad. Sci. USA, 106, 7426-7431.
[Kavanagh 2016] Kavanagh, M.E.; Gray, J.L.; Gilbert, S.H.; Coyne, A.G.; McLean, K.J.; Davis, H.J.; Munro, A.W.; Abell, C. Substrate fragmentation for the design of M. tuberculosis CYP121 inhibitors (2016), ChemMedChem, 11, 1924-1935 .
[Brengel 2017] Brengel, C.; Thomann, A.; Schifrin, A.; Allegretta, G.; Kamal, A.A.M.; Haupenthal, J.; Schnorr, I.; Cho, S.H.; Franzblau, S.G.; Empting, M.; Eberhard, J.; Hartmann, R.W. Biophysical screening of a focused library for the discovery of CYP121 inhibitors as novel antimycobacterials (2017), ChemMedChem, 12, 1616-1626 .
[Fielding 2017] Fielding, A.J.; Dornevil, K.; Ma, L.; Davis, I.; Liu, A. Probing ligand exchange in the P450 enzyme CYP121 from Mycobacterium tuberculosis Dynamic equilibrium of the distal heme ligand as a function of pH and temperature (2017), J. Am. Chem. Soc., 139, 17484-17499 .
[Dornevil 2017] Dornevil, K.; Davis, I.; Fielding, A.J.; Terrell, J.R.; Ma, L.; Liu, A. Cross-linking of dicyclotyrosine by the cytochrome P450 enzyme CYP121 from Mycobacterium tuberculosis proceeds through a catalytic shunt pathway (2017), J. Biol. Chem., 292, 13645-13657 .
[Dumas 2014] Dumas, V.; Defelipe, L.; Petruk, A.; Turjanski, A.; Marti, M. QM/MM study of the C-C coupling reaction mechanism of CYP121, an essential cytochrome p450 of Mycobacterium tuberculosis (2014), Proteins, 82, 1004-1021 .
[Prasasty 2020] Prasasty, V.D.; Cindana, S.; Ivan, F.X.; Zahroh, H.; Sinaga, E. Structure-based discovery of novel inhibitors of Mycobacterium tuberculosis CYP121 from Indonesian natural products (2020), Comput. Biol. Chem., 85, 107205.
[Frederickson 2022] Frederickson, M.; Selvam, I.R.; Evangelopoulos, D.; McLean, K.J.; Katariya, M.M.; Tunnicliffe, R.B.; Campbell, B.; Kavanagh, M.E.; Charoensutthivarakul, S.; Blankley, R.T.; Levy, C.W.; de Carvalho, L.P.S.; Leys, D.; Munro, A.W.; Coyne, A.G.; Abell, C. A new strategy for hit generation Novel in cellulo active inhibitors of CYP121A1 from Mycobacterium tuberculosis via a combined X-ray crystallographic and phenotypic screening approach (XP screen) (2022), Eur. J. Med. Chem., 230, 114105.
[Adeniji 2018] Adeniji, S.E.; Uzairu, A.; Uba, S. Mycobacterium tuberculosis cytochromes (MTB CYP121) and its molecular interaction with (E)-N-benzyl ideneisonicotino hydrazide inhibitors (2018), Mor. J. Chem., 6, 623-632.